L19_leader regulon
Lactobacillus rhamnosus GG, RegPrecise 3

Biological process: Ribosome biogenesis
Regulator family: RF00556
Regulog: L19_leader - Lactobacillaceae
Regulator type: RNA regulatory element
Size: 1 genes in 1 operons
Method: comparative genomics reconstruction; positions are relative to the first gene's start codon

Regulated operons:
Operon rplS
  Element: AACGGCATTCCGCTG... at -54 (score 29.1)
  rplS (LGG_01639): LSU ribosomal protein L19p
